Regulon: argR regulon
Species: Mycobacterium tuberculosis H37Rv
Database: Abasy Atlas
Regulator gene: arginine repressor

Activated targets (1):
- argC, N-acetyl-gamma-glutamyl-phoshate reductase: weak evidence
